Pathway figure: Metabolic pathway of 2,3-butanediol in L
Paper: A Point Mutation in Cassette Relieves the Repression Regulation of CcpA Resulting in an Increase in the Degradation of 2,3-Butanediol in Lactococcus lactis. Xian Xu, et al. Microorganisms. 2024 Apr;12(4). PMC11051896, F2
Automatic matches of the figure's words to Homo sapiens gene names (unchecked): IDH1, IDH2, PFN2, PDP1, DLAT, DLD, PDHA1, PDHA2, PDHB, PDHX, IGFALS, SOD1, AR, TP63, IS1, ALDOB, ALDH1A1, ALDOC, ABCD1, CTSC, GART, PAICS

Caption: Metabolic pathway of 2,3-butanediol in L. lactis N8 and statistical analysis of associated genes. (A) 2,3-butanediol metabolic pathway and the functions of related genes. (B) Localization and transcriptional unit analysis of key genes implicated in the metabolism of 2,3-butanediol
